Pathway figure: Glucocorticoid (GC) actions in the airways epithelium
Paper: Network analysis identifies a putative role for the PPAR and type 1 interferon pathways in glucocorticoid actions in asthmatics. Diego Diez, et al. BMC Med Genomics. 2012;5:27-27. PMC3408345, F6
Automatic matches of the figure's words to Homo sapiens gene names (unchecked): STAT1, RXRA, PPARGC1A, IRF7, IRF3, STAT2, IRF9

Caption: Model of glucocorticoid (GC) actions in the airways epithelium. Simplified (A) and detailed (B) model of PPAR-mediated anti-inflammatory actions of GC in lung epithelial cells. Following activation by allergens, TLRs activate the type 1 interferon pathway. Interferons induce the expression of inflammatory genes mediated by phosphorylated STAT1 and IRF9 transcription factors. GC treatment represses the interferon pathway via two potential mechanisms. First, upregulation (orange boxes) of RXRA and PPARGC1A enhances the activity of the PPAR pathway, which inhibits STAT1 phosphorylation, repressing interferon signaling. Secondly, down-regulation (blue boxes) of STAT1 and IRF9, reduces the amount of the transcriptional complex responsible for interferon-regulated gene expression. Clear arrowheads indicate phosphorylation. Solid arrowheads indicate activation. A dashed line represents transcriptional regulation (arrow: activation; T: repression).
